MNXR187743: 3-mercaptopyruvate sulfurtransferase

Reaction: 2-oxo-3-sulfanylpropanoate + Red-Thioredoxin = hydrogen sulfide + pyruvate + Ox-Thioredoxin
Mass and charge balanced.
Compounds:
- 2-oxo-3-sulfanylpropanoate (MNXM1214; chebi:57678), C3H3O3S, charge -1, SMILES O=C([O-])C(=O)CS
- Red-Thioredoxin (MNXM741336; seedM:cpd28060), C10H14N4O4S2*4, charge 0, SMILES [*][NH2+]C(C[S-])C(=O)NC([*])C(=O)NC([*])C(=O)NC(CS)C([*])=O
- hydrogen sulfide (MNXM1366460; chebi:29919), HS, charge -1, SMILES [H][S-]
- pyruvate (MNXM23; chebi:15361), C3H3O3, charge -1, SMILES CC(=O)C(=O)[O-]
- Ox-Thioredoxin (MNXM729080; seedM:cpd27735), C10H13N4O4S2*4, charge 1, SMILES [*][NH2+]C1CSSCC(C([*])=O)NC(=O)C([*])NC(=O)C([*])NC1=O
EC numbers: 2.8.1.2 (3-mercaptopyruvate sulfurtransferase)

The same reaction in each source database:
- ModelSEED rxn47974: Mercaptopyruvate + Red-Thioredoxin = Pyruvate + H+ + H2S + Ox-Thioredoxin
